Pathway: glycine biosynthesis
Organism: Mycoplasmopsis pulmonis (strain UAB CTIP) (Mycoplasma pulmonis)

Class: Amino-acid biosynthesis

Sub-pathway: glycine from L-serine
Step 1 of 1: Serine hydroxymethyltransferase, gene glyA (MYPU_3390), UniProt Q98QM2, EC 2.1.2.1
  (6R)-5,10-methylene-5,6,7,8-tetrahydrofolate + glycine + H2O = (6S)-5,6,7,8-tetrahydrofolate + L-serine [RHEA:15481]
  Cofactors: pyridoxal 5'-phosphate
  Location: Cytoplasm
  Evidence for the pathway: by sequence model
